L-proline biosynthesis in Limosilactobacillus reuteri (strain DSM 20016) (Lactobacillus reuteri)

Class: Amino-acid biosynthesis

Sub-pathway: L-glutamate 5-semialdehyde from L-glutamate
Step 2 of 2: Gamma-glutamyl phosphate reductase, gene proA (Lreu_0345), UniProt A5VIE0, EC 1.2.1.41
  L-glutamate 5-semialdehyde + phosphate + NADP(+) = L-glutamyl 5-phosphate + NADPH + H(+) [RHEA:19541]
  Location: Cytoplasm
  Evidence for the pathway: by sequence model
